Organism: Acidothermus cellulolyticus (strain ATCC 43068 / DSM 8971 / 11B)

Sub-pathway: L-tryptophan from chorismate
Step 2 of 5: Anthranilate phosphoribosyltransferase, gene trpD (Acel_0966), UniProt A0LTH9, EC 2.4.2.18
  N-(5-phospho-beta-D-ribosyl)anthranilate + diphosphate = 5-phospho-alpha-D-ribose 1-diphosphate + anthranilate [RHEA:11768]
  Cofactors: Mg(2+)
  Evidence for the pathway: by sequence model
Step 5 of 5: Tryptophan synthase alpha chain, gene trpA (Acel_1075), UniProt A0LTT7, EC 4.2.1.20
  (1S,2R)-1-C-(indol-3-yl)glycerol 3-phosphate + L-serine = D-glyceraldehyde 3-phosphate + L-tryptophan + H2O [RHEA:10532]
  Function: The alpha subunit is responsible for the aldol cleavage of indoleglycerol phosphate to indole and glyceraldehyde 3-phosphate.
  Evidence for the pathway: by sequence model

Pathway: L-tryptophan biosynthesis (amino-acid biosynthesis) in Acidothermus cellulolyticus (strain ATCC 43068 / DSM 8971 / 11B).
